Neurexin
Organism: Homo sapiens
Source: UniProt family, family

Members (9):
- CNTNAP1, CNTNAP2, CNTNAP3, CNTNAP3B, CNTNAP4, CNTNAP5, NRXN1, NRXN2, NRXN3